MNXR156708: Exchange of AsnPheCys

Reaction: Asparaginyl-Phenylalanyl-Cysteine (MNXM744642) [side 1] = Asparaginyl-Phenylalanyl-Cysteine (MNXM744642) [side 2]
Mass and charge balanced. Transport between compartments.

The same reaction in each source database:
- BiGG EX_asnphecys_e (Exchange of AsnPheCys): Asparaginyl-Phenylalanyl-Cysteine [model boundary] = Asparaginyl-Phenylalanyl-Cysteine [extracellular]
